Conceptual diagram of Sal-induced molecular pathways in chicken and turkey heart and liver
Comparative transcriptomics of salinomycin molecular toxicity in chicken and turkey. İlksen Berfin Ekinci, et al. Sci Rep. 2025;15(NA). PMC12216427, F10

Conceptual diagram of Sal-induced molecular pathways in chicken and turkey heart and liver. This schematic illustrates the species- and tissue-specific molecular responses to Sal exposure, based on RNA-seq and pathway enrichment analyses. Pathways are annotated with representative DE genes in parentheses when those genes were significantly altered between the Sal-exposed and control groups based on RT-qPCR validation. (↑upregulated; ↓downregulated)

Automatic matches of the figure's words to Homo sapiens gene names (unchecked): FGB, LCAT, ANLN, DNA2, RBL1, ADCY7, VCAN, COL4A6, RPL22L1, PCK1
